Curated chemical-gene interactions, Comparative Toxicogenomics Database
Organism: Homo sapiens

The compound results in decreased phosphorylation of protein:
- MAPK1, MAPK3 (PMID 19751709)

The compound results in increased phosphorylation of protein:
- MDM2 (PMID 19751709)

The compound results in increased activity of protein:
- NR1I3 (PMID 26231822)

The compound results in increased expression of mRNA:
- REST (PMID 26307266)

The compound results in increased expression of protein:
- REST (PMID 26307266)

Interactions in context:
- the compound inhibits the reaction [Dihydrotestosterone results in increased activity of AR protein] (PMID 21357386)
- [the compound co-treated with gamma-Aminobutyric Acid] binds to and results in increased activity of [GABRA1 protein binds to GABRB2 protein binds to GABRG2 protein] (PMID 20819908)
- the compound inhibits the reaction [Budesonide results in increased activity of NR3C1 protein] (PMID 21782008)
- Resveratrol inhibits the reaction [the compound results in increased expression of REST mRNA] (PMID 26307266)
- Resveratrol inhibits the reaction [the compound results in increased expression of REST protein] (PMID 26307266)

Effects on cell and tissue processes:
- the compound results in increased positive regulation of neuron death, in Neurons, Cell Line, Tumor (PMID 26307266)
- Resveratrol inhibits the reaction [the compound results in increased positive regulation of neuron death], in Neurons, Cell Line, Tumor (PMID 26307266)
- the compound results in increased production of molecular mediator of immune response, in Blood (PMID 18995849)

Compound: 2,2',3,5',6-pentachlorobiphenyl (MeSH C032904)
